MUC1-C INDUCES PD-L1 AND IMMUNE EVASION IN TRIPLE-NEGATIVE BREAST CANCER
MUC1-C INDUCES PD-L1 AND IMMUNE EVASION IN TRIPLE-NEGATIVE BREAST CANCER. Takahiro Maeda, et al. Cancer Res. ;78(1):205-215. PMC5754244, Figure 7

The present results demonstrate that MUC1-C activates the PD-L1 gene by NF-κB p65- and MYC-mediated mechanisms. MUC1-C→NF-κB p65 signaling also activates the ZEB1 gene and thereby represses miR-200c with induction of the EMT program and CSC state (,). Additionally, the MUC1-C→NF-κB p65 pathway promotes epigenetic reprogramming by induction of genes encoding DNMT1/3b and components of the PRC2 complex, including EZH2 (,). Moreover, MUC1-C-induced activation of the MYC pathway induces BMI1 expression and PRC1-mediated epigenetic alterations (). In this way, MUC1-C integrates PD-L1 expression with the EMT program, CSC state and epigenetic reprogramming in basal B TNBC cells.

Text mining of the figure suggests these Homo sapiens genes: MYC, BMI1, ZEB1
